Ortholog: bacteriocin
KEGG ortholog K29294
Symbol: blpM, lafA
